1-Acyl-sn-glycerol 3-phosphate (cpd00517) in ModelSEED biochemistry

formula C21H39O7P, charge -2, mass 199.0; SMILES CCCCCCCC/C=C\CCCCCCCC(=O)OC[C@@H](O)COP(=O)([O-])[O-]; InChIKey WRGQSWVCFNIUNZ-GDCKJWNLSA-L

Synonyms: (2R)-2-hydroxy-3-[(9Z)-octadec-9-enoyloxy]propyl phosphate; (2R)-3-alkanoyloxy-2-hydroxypropyl phosphate; 1-(9Z)-octadecenoyl-sn-glycero-3-phosphate(2-); 1-(9Z-octadecenoyl)-sn-glycero-3-phosphate; 1-(Z)-octadec-9-enoyl-sn-glycero-3-phosphate(2-); 1-acyl-sn-glycerol 3-phosphate dianion; 1-acyl-sn-glycerol 3-phosphate dianions; 1-oleoyl-sn-glycerol 3-phosphate

KEGG C00681; MetaCyc L-1-LYSOPHOSPHATIDATE; ChEBI 57970, 74544; BiGG 1ag3p_SC

Formed in:
- ATP + H+ + Glyceride <=> ADP + 1-Acyl-sn-glycerol 3-phosphate (rxn01992, EC 2.7.1.94)
- H+ + Glycerol-3-phosphate + Acyl-CoA <=> CoA + 1-Acyl-sn-glycerol 3-phosphate (rxn05901, EC 2.3.1.15)
- CoA + 2 H+ + 1,2-diacyl-sn-glycerol 3-phosphate <=> 1-Acyl-sn-glycerol 3-phosphate + Acyl-CoA (rxn06140, EC 2.3.1.51)
- Glycerol-3-phosphate + Dehydroacyl-CoA <=> CoA + 1-Acyl-sn-glycerol 3-phosphate (rxn06191, EC 2.3.1.15)
- ATP + Acylglycerol <=> ADP + 1-Acyl-sn-glycerol 3-phosphate (rxn06473, EC 2.7.1.94)
- Glycerol-3-phosphate + 0.27 Palmitoyl-CoA + 0.05 strcoa + 0.06 Lauroyl-CoA + 0.1 Myristoyl-CoA + 0.02 Decanoyl-CoA + 0.17 Hexadecenoyl-CoA + 0.09 Octadecynoyl-CoA + 0.24 Octadecenoyl-CoA <=> CoA + 0.01 1-Acyl-sn-glycerol 3-phosphate (rxn09548)
- NADPH + 0.01 1-Acyl-glycerone 3-phosphate, yeast-specific <=> NADP + 0.97 H+ + 0.01 1-Acyl-sn-glycerol 3-phosphate (rxn09556)
- Glycerol-3-phosphate + generic acyl-acp for phospholipids <=> 1-Acyl-sn-glycerol 3-phosphate + ACP (rxn12339)
- Glycerol-3-phosphate + generic acyl-acp for triacylglycerols <=> 1-Acyl-sn-glycerol 3-phosphate + ACP (rxn12346)
- NADP + 4 H+ + Acylglycerone phosphate <=> NADPH + 1-Acyl-sn-glycerol 3-phosphate (rxn12866)
- Glycerol-3-phosphate + Acyl-[acyl-carrier protein] <=> 1-Acyl-sn-glycerol 3-phosphate + ACP (rxn14401, EC 2.3.1.15)
- H2O [inside] + ATP [inside] + 1-Acyl-sn-glycerol 3-phosphate [inside] => ADP [inside] + Phosphate [inside] + H+ [inside] + 1-Acyl-sn-glycerol 3-phosphate [outside] (rxn18354, EC 3.6.3.1)
- Glycerol-3-phosphate + cis-octadec-9-enoyl-coa <=> CoA + 1-Acyl-sn-glycerol 3-phosphate (rxn28970, EC 2.3.1.15)
- 2 H+ + Glycerol-3-phosphate + Oleoyl-ACPs <=> 1-Acyl-sn-glycerol 3-phosphate + ACP (rxn28974, EC 2.3.1.15)
- CTP + 2-mono-C18:1 <=> H+ + CDP + 1-Acyl-sn-glycerol 3-phosphate (rxn43737)
- H2O + 1,2-(9Z-octadecenoyl)-sn-glycero-3-phosphate => H+ + 1-Acyl-sn-glycerol 3-phosphate + Oleate (rxn44454)
- Glycerol-3-phosphate + an acyl-CoA <=> CoA + 1-Acyl-sn-glycerol 3-phosphate (rxn48978)
- ATP + 1-Acyl-sn-glycerols <=> ADP + H+ + 1-Acyl-sn-glycerol 3-phosphate (rxn50233)
- Glycerol-3-phosphate + Acyl phosphate <=> Phosphate + 1-Acyl-sn-glycerol 3-phosphate (rxn50261)
- Glycerol-3-phosphate + Oleoyl-CoA <=> CoA + 1-Acyl-sn-glycerol 3-phosphate (rxn50628)
- H2O + 1-Oleoylglycerophosphocholine => H+ + Choline + 1-Acyl-sn-glycerol 3-phosphate (rxn50903)
- H2O + 1-(9Z-octadecenoyl)-sn-glycero-3-phosphoethanolamine => H+ + Aminoethanol + 1-Acyl-sn-glycerol 3-phosphate (rxn50906)
- H2O + 1-(9Z-octadecenoyl)-sn-glycero-3-phospho-L-serine => L-Serine + H+ + 1-Acyl-sn-glycerol 3-phosphate (rxn50907)
- H2O + a 1-acyl-sn-glycero-3-phosphocholine <=> H+ + Choline + 1-Acyl-sn-glycerol 3-phosphate (rxn50921)
- H2O + a 1-acyl-sn-glycero-3-phospho-L-serine <=> L-Serine + H+ + 1-Acyl-sn-glycerol 3-phosphate (rxn50922)
- H2O + a 1-acyl-sn-glycero-3-phosphoethanolamine <=> H+ + Aminoethanol + 1-Acyl-sn-glycerol 3-phosphate (rxn50923)
- ATP + 1-Oleylglycerol <=> ADP + H+ + 1-Acyl-sn-glycerol 3-phosphate (rxn51312)
- Glycerol-3-phosphate + Long-Chain-Acyl-ACPs <=> 1-Acyl-sn-glycerol 3-phosphate + ACP (rxn51525)
- H2O + a 1,2-diacyl-sn-glycero-3-phosphate <=> Carboxylic acid + H+ + 1-Acyl-sn-glycerol 3-phosphate (rxn51912)
- H2O + N-(5Z,8Z,11Z,14Z-eicosatetraenoyl)-1-(9Z-octadecenoyl)-sn-glycero-3-phosphoethanolamine <=> H+ + 1-Acyl-sn-glycerol 3-phosphate + Anandamide (rxn52108)
- H2O + N,1-diacyl-sn-glycero-3-phosphoethanolamine <=> H+ + 1-Acyl-sn-glycerol 3-phosphate + N-(Long-chain-acyl)ethanolamine (rxn53436)
- H2O + N-hexadecanoyl-1-(9Z-octadecenoyl)-sn-glycero-3-phosphoethanolamine <=> H+ + 1-Acyl-sn-glycerol 3-phosphate + Palmidrol (rxn53437)
- H2O + N,1-di-(9Z-octadecenoyl)-sn-glycero-3-phosphoethanolamine <=> H+ + 1-Acyl-sn-glycerol 3-phosphate + Oleoylethanolamide (rxn54100)
- H2O + 1-Oleoyl-L-Phosphatidate <=> Carboxylic acid + 1-Acyl-sn-glycerol 3-phosphate (rxn55184)
- a 1-acyl-sn-glycero-3-phosphocholine + a 1,2-diacyl-sn-glycero-3-phosphate <=> 1-Acyl-sn-glycerol 3-phosphate + a 1,2-diacyl-sn-glycero-3-phosphocholine (rxn56372)
Consumed in:
- NADP + 1-Acyl-sn-glycerol 3-phosphate <=> NADPH + 2 H+ + Acylglycerone phosphate (rxn06233, EC 1.1.1.101)
- 1-Acyl-sn-glycerol 3-phosphate + Dehydroacyl-CoA <=> CoA + 1,2-diacyl-sn-glycerol 3-phosphate (rxn06235, EC 2.3.1.51)
- 0.27 Palmitoyl-CoA + 0.05 strcoa + 0.01 1-Acyl-sn-glycerol 3-phosphate + 0.06 Lauroyl-CoA + 0.1 Myristoyl-CoA + 0.02 Decanoyl-CoA + 0.17 Hexadecenoyl-CoA + 0.09 Octadecynoyl-CoA + 0.24 Octadecenoyl-CoA <=> CoA + 0.01 Phosphatidate, yeast-specific (rxn09555)
- 1-Acyl-sn-glycerol 3-phosphate + generic acyl-acp for phospholipids <=> 1,2-diacyl-sn-glycerol 3-phosphate + ACP (rxn12337)
- 1-Acyl-sn-glycerol 3-phosphate + generic acyl-acp for triacylglycerols <=> 1,2-diacyl-sn-glycerol 3-phosphate + ACP (rxn12341)
- 1-Acyl-sn-glycerol 3-phosphate + Acyl-[acyl-carrier protein] <=> 1,2-diacyl-sn-glycerol 3-phosphate + ACP (rxn14402, EC 2.3.1.51)
- H+ + 1-Acyl-sn-glycerol 3-phosphate + Palmitoyl-ACP <=> ACP + 1-(9Z-octadecenoyl)-2-hexadecanoyl-sn-glycero-3-phosphate (rxn28973, EC 2.3.1.51)
- 1-Acyl-sn-glycerol 3-phosphate + cis-octadec-9-enoyl-coa <=> CoA + 1,2-(9Z-octadecenoyl)-sn-glycero-3-phosphate (rxn40622, EC 2.3.1.51)
- H2O + 1-Acyl-sn-glycerol 3-phosphate => Phosphate + 1-Oleylglycerol (rxn42214, EC 3.1.3.ac)
- NADP + 1-Acyl-sn-glycerol 3-phosphate <=> NADPH + H+ + Oleoylglycerone phosphate (rxn45807)
- 1-Acyl-sn-glycerol 3-phosphate + an acyl-CoA <=> CoA + a 1,2-diacyl-sn-glycero-3-phosphate (rxn49296)
- H2O + 1-Acyl-sn-glycerol 3-phosphate <=> Phosphate + 1-Acyl-sn-glycerols (rxn50145)
- Palmitoyl-CoA + 1-Acyl-sn-glycerol 3-phosphate <=> CoA + 2-Palmitoyl-L-Phosphatidate (rxn50172)
- strcoa + 1-Acyl-sn-glycerol 3-phosphate <=> CoA + a 1-acyl-2-octadecanoyl-sn-glycero-3-phosphate (rxn50173)
- 1-Acyl-sn-glycerol 3-phosphate + Myristoyl-CoA <=> CoA + a 1-acyl-2-tetradecanoyl-sn-glycero-3-phosphate (rxn50174)
- Oleoyl-CoA + 1-Acyl-sn-glycerol 3-phosphate <=> CoA + 1,2-(9Z-octadecenoyl)-sn-glycero-3-phosphate (rxn50614)
- Palmitoyl-CoA + 1-Acyl-sn-glycerol 3-phosphate <=> CoA + 1-(9Z-octadecenoyl)-2-hexadecanoyl-sn-glycero-3-phosphate (rxn50617)
- strcoa + 1-Acyl-sn-glycerol 3-phosphate <=> CoA + 1-(9Z-octadecenoyl)-2-octadecanoyl-sn-glycero-3-phosphate (rxn50618)
- 1-Acyl-sn-glycerol 3-phosphate + heptadecanoyl-CoA <=> CoA + 1-(9Z)-octadecenoyl-2-heptadecanoyl-sn-glycero-3-phosphate (rxn50620)
- 1-Acyl-sn-glycerol 3-phosphate + Linoleoyl-CoA <=> CoA + 1-(9Z-octadecenoyl)-2-(9Z, 12Z-octadecadienoyl)-sn-glycero-3-phosphate (rxn50621)
- 1-Acyl-sn-glycerol 3-phosphate + Myristoyl-CoA <=> CoA + 1-(9Z)-octadecenoyl-2-tetradecanoyl-sn-glycero-3-phosphate (rxn50623)
- 1-Acyl-sn-glycerol 3-phosphate + pentadecanoyl-CoA <=> CoA + 1-(9Z)-octadecenoyl-2-pentadecanoyl-sn-glycero-3-phosphate (rxn50624)
- Oleoyl-CoA + 1-Acyl-sn-glycerol 3-phosphate <=> CoA + a 1-acyl-2-(9Z-octadecenoyl)-sn-glycero-3-phosphate (rxn50651)
- 1-Acyl-sn-glycerol 3-phosphate + Linoleoyl-CoA <=> CoA + a 1-acyl-2-(9Z,12Z)-octadecadienoyl-sn-glycero-3-phosphate (rxn50653)
- 1-Acyl-sn-glycerol 3-phosphate + Arachidonyl-CoA <=> CoA + a 1-acyl-2-(5Z,8Z,11Z,14Z)-eicosatetraenoyl-sn-glycero-3-phosphate (rxn50654)
- 1-Acyl-sn-glycerol 3-phosphate + Arachidonyl-CoA <=> CoA + 1-(9Z)-octadecenoyl-2-(5Z,8Z,11Z,14Z)-eicosatetraenoyl-sn-glycero-3-phosphate (rxn50655)
- 1-Acyl-sn-glycerol 3-phosphate + Icosanoyl-CoA <=> CoA + 1-(9Z)-octadecenoyl-2-eicosanoyl-sn-glycero-3-phosphate (rxn50656)
- 1-Acyl-sn-glycerol 3-phosphate + Lauroyl-CoA <=> CoA + 1-(9Z)-octadecenoyl-2-dodecanoyl-sn-glycero-3-phosphate (rxn50681)
- 1-Acyl-sn-glycerol 3-phosphate + nonadecanoyl-CoA <=> CoA + 1-(9Z)-octadecenoyl-2-nonadecanoyl-sn-glycero-3-phosphate (rxn50682)
- 1-Acyl-sn-glycerol 3-phosphate + (Z)-11-octadecenoic acyl-CoA <=> CoA + 1-(9Z)-octadecenoyl-2-(11Z)-octadecenoyl-sn-glycero-3-phosphate (rxn50684)
- 1-Acyl-sn-glycerol 3-phosphate + (6Z)-octadecenoyl-CoA <=> CoA + 1-(9Z)-octadecenoyl-2-(6Z)-octadecenoyl-sn-glycero-3-phosphate (rxn50685)
- 1-Acyl-sn-glycerol 3-phosphate + 16:1-delta9-CoA <=> CoA + 1-(9Z-octadecenoyl)-2-(9Z-hexadecenoyl)-sn-glycero-3-phosphate (rxn51120)
- 1-Acyl-sn-glycerol 3-phosphate + Long-Chain-Acyl-ACPs <=> ACP + a 1,2-diacyl-sn-glycero-3-phosphate (rxn51524)
- Palmitoyl-CoA + 1-Acyl-sn-glycerol 3-phosphate <=> CoA + 1-hexadecanoyl-2-(9Z-octadecenoyl)-sn-glycero-3-phosphate (rxn51566)
- 1-Acyl-sn-glycerol 3-phosphate + Lauroyl-CoA <=> CoA + a 1-acyl-2-dodecanoyl-sn-glycero-3-phosphate (rxn51894)
- 1-Acyl-sn-glycerol 3-phosphate + (4Z,7Z,10Z,13Z,16Z,19Z)-Docosahexaenoyl-CoA <=> CoA + 1-(9Z-octadecenoyl)-2-(4Z,7Z,10Z,13Z,16Z,19Z-docosahexaenoyl)-sn-glycero-3-phosphate (rxn53869)
- 1-Acyl-sn-glycerol 3-phosphate + 1-16:0-2-18:2-phosphatidylcholine <=> 1-Palmitoylglycerophosphocholine + 1-(9Z-octadecenoyl)-2-(9Z, 12Z-octadecadienoyl)-sn-glycero-3-phosphate (rxn55773)
- 1-Acyl-sn-glycerol 3-phosphate + Phosphatidylglycerol <=> a 1,2-diacyl-sn-glycero-3-phosphate + 1-acyl-sn-glycero-3-phospho-(1'-sn-glycerol) (rxn56386)
- 1-Acyl-sn-glycerol 3-phosphate + 1-hexadecanoyl-2-(9Z,12Z-octadecadienoyl)-sn-glycero-3-phospho-(1'-sn-glycerol) <=> 1-(9Z-octadecenoyl)-2-(9Z, 12Z-octadecadienoyl)-sn-glycero-3-phosphate + 1-acyl-sn-glycero-3-phosphoglycerol (n-C16:0) (rxn56387)